Caption: IPA analysis of the top 100 probe-sets from heart and muscle gene clusters () showed the enrichment of calcium signalling pathway. In this figure, we have highlighted the genes present in this pathway in orange. Though this pathway is generalised for skeletal muscle contraction and cardiac muscle contraction, they differ in the members of the same gene family. The heart and muscle genes present in this pathway are given in and . Pathway diagram was drawn using Path Designer function of IPA .
Paper: Simultaneous Non-Negative Matrix Factorization for Multiple Large Scale Gene Expression Datasets in Toxicology. Clare M. Lee, et al. PLoS One. 2012;7(12):e48238. PMC3522745, F9
Pathway figure: Simultaneous Non-Negative Matrix Factorization for Multiple Large Scale Gene Expression Datasets in Toxicology
